Reaction: Reduced acceptor (MNXM1102420) + ethyl phenylglyoxylate (MNXM155889) = ethyl (2S)-hydroxy(phenyl)acetate (MNXM155837) + Acceptor (MNXM8975)
Not balanced or not checked.

The same reaction in each source database:
- SABIO-RK: Acceptor + Ethyl (S)-mandelate = Reduced acceptor + Ethyl 2-oxo-2-phenylacetate

Names: (S)-mandelate dehydrogenase
EC numbers: 1.1.99.31 ((S)-mandelate dehydrogenase)
Source identifiers: SABIO-RK 11387
MetaNetX MNXR130466
